Organism: Dechloromonas aromatica (strain RCB)

Member: 2-succinyl-5-enolpyruvyl-6-hydroxy-3-cyclohexene-1-carboxylate synthase, gene menD (Daro_2345), UniProt Q47DK0, EC 2.2.1.9
  isochorismate + 2-oxoglutarate + H(+) = 5-enolpyruvoyl-6-hydroxy-2-succinyl-cyclohex-3-ene-1-carboxylate + CO2 [RHEA:25593]
  Cofactors: Mg(2+), Mn(2+), thiamine diphosphate
  Evidence for the pathway: by sequence model

Pathway: menaquinone biosynthesis (quinol/quinone metabolism) in Dechloromonas aromatica (strain RCB).
